Curated chemical-gene interactions, Comparative Toxicogenomics Database
Organism: organism not stated

Interactions in context:
- Melatonin inhibits the reaction [the compound results in increased expression of CASP3 mRNA] (PMID 16291239)
- MT1A protein inhibits the reaction [the compound results in increased expression of CASP3 mRNA] (PMID 16291239)
- Selegiline inhibits the reaction [the compound results in increased expression of CASP3 mRNA] (PMID 16291239)
- Ubiquinone inhibits the reaction [the compound results in increased expression of CASP3 mRNA] (PMID 16291239)
- SOD1 protein affects the reaction [the compound results in increased nitrosation of 2,3-diaminonaphthalene] (PMID 12135611)
- Glutathione affects the reaction [SOD2 protein affects the reaction [the compound results in increased nitrosation of 2,3-diaminonaphthalene]] (PMID 12135611)
- SOD2 protein affects the reaction [the compound results in increased nitrosation of 2,3-diaminonaphthalene] (PMID 12135611)

Effects on cell and tissue processes:
- Aspirin inhibits the reaction [the compound results in increased nucleic acid phosphodiester bond hydrolysis] (PMID 19785994)
- the compound results in increased nucleic acid phosphodiester bond hydrolysis (PMID 19785994)

Compound: linsidomine (MeSH C002385)
